A KEGG ortholog group

## Pathways
- Cytokine-cytokine receptor interaction (map04060)
- Viral protein interaction with cytokine and cytokine receptor (map04061)
- Chemokine signaling pathway (map04062)

## Functional classification
- KEGG Orthology (KO) > Brite Hierarchies > Protein families: signaling and cellular processes > Cytokines and neuropeptides
- Cytokines and neuropeptides > Cytokines > Chemokines

This ortholog is platelet basic protein.
KEGG ortholog K10029
Symbol: PPBP, CXCL7

## Genes in model organisms
- Homo sapiens (human): PPBP
- Mus musculus (house mouse): Ppbp
- Rattus norvegicus (rat): Ppbp

## References
- Wenger RH et al. Cloning of cDNA coding for connective tissue activating peptide III from a human platelet-derived lambda gt11 expression library. Blood 73:1498-503 (1989) PMID:2713489
